MNXR120721: reaction in the MetaNetX namespace

Reaction: 3-hydroxy-5-methoxybiphenyl (MNXM101836) + S-adenosyl-L-homocysteine (MNXM1102167) + H(+) (MNXM1) = S-adenosyl-L-methionine (MNXM1363767) + biphenyl-3,5-diol (MNXM4981)
Mass and charge balanced.
EC numbers: 2.1.1

The same reaction in each source database:
- MetaCyc RXN-17181: S-adenosyl-L-methionine + 3,5-dihydroxybiphenyl => 3-hydroxy-5-methoxybiphenyl + S-adenosyl-L-homocysteine + H+
- ModelSEED rxn46163: S-Adenosyl-L-methionine + 3,5-Dihydroxybiphenyl = S-Adenosyl-homocysteine + H+ + 3-hydroxy-5-methoxybiphenyl
